Relationship between photosystem and central metabolic pathway in cyanobacteria connected by NAD(P)H and ATP
13C-metabolic flux analysis of respiratory chain disrupted strain ΔndhF1 of Synechocystis sp. PCC 6803. Keisuke Wada, et al. Appl Biochem Biotechnol. 2025 Jan 15;197(5). PMC12065754, F1

Relationship between photosystem and central metabolic pathway in cyanobacteria connected by NAD(P)H and ATP. In linear electron transfer, electrons extracted from water in photosystem II (PSII) are transferred to photosystem I (PSI) via cytochrome (Cyt b6f) and used for NAD(P)H regeneration. ATP is also regenerated using protons (H+) pumped out during the electron transfer process. In cyclic electron transfer, electrons from ferredoxin (Fd) or NAD(P)H are transferred to plastoquinone (PQ), thereby regenerating ATP without regenerating NAD(P)H. Transhydrogenase (TH) easily converted electron transfer between NADH and NADPH. CO2 is fixed by RuBisCO in central metabolic pathway using NAD(P)H and ATP produced by the photosystem

Text mining of the figure suggests these Homo sapiens genes: PSEN2, TFF1, TAS2R64P, GLIS3, ATP8A2, WDTC1, DECR1, TH, RASA1, RGS6, PC, ITGA5, ITGB1
